L-serine biosynthesis in Acidithiobacillus ferrooxidans (strain ATCC 53993 / BNL-5-31) (Leptospirillum ferrooxidans (ATCC 53993))

Class: Amino-acid biosynthesis

Sub-pathway: L-serine from 3-phospho-D-glycerate
Step 2 of 3: Phosphoserine aminotransferase, gene serC (Lferr_1017), UniProt B5EPR5, EC 2.6.1.52
  O-phospho-L-serine + 2-oxoglutarate = 3-phosphooxypyruvate + L-glutamate [RHEA:14329]
  4-(phosphooxy)-L-threonine + 2-oxoglutarate = (R)-3-hydroxy-2-oxo-4-phosphooxybutanoate + L-glutamate [RHEA:16573]
  Cofactors: pyridoxal 5'-phosphate
  Location: Cytoplasm
  Evidence for the pathway: by sequence model
